# yabP to yabR operon

Organism: Bacillus subtilis 168
Source: SubtiWiki

Genes in order:
1. yabP (BSU_00600): unknown
2. yabQ (BSU_00610)
3. divIC (BSU_00620): cell-division protein, member of the divisome
4. yabR (BSU_00630): unknown

Sigma factor: sigD, sigE, sigM, sigW, sigX
